MNXR204692: reaction in the MetaNetX namespace

Reaction: PMF (MNXM01) [side 1] + 17beta-estradiol 3-O-(beta-D-glucuronate) (MNXM1363992) [side 1] = PMF (MNXM01) [side 2] + 17beta-estradiol 3-O-(beta-D-glucuronate) (MNXM1363992) [side 2]
Mass and charge balanced. Transport between compartments.

The same reaction in each source database:
- VMH ESTRADIOLGLCt2i: h [extracellular] + 17beta-estradiol 3-glucosiduronic acid [extracellular] => h [cytosol] + 17beta-estradiol 3-glucosiduronic acid [cytosol]
- VMH ESTRADIOLGLCt2ipp: h [periplasm] + 17beta-estradiol 3-glucosiduronic acid [periplasm] => h [cytosol] + 17beta-estradiol 3-glucosiduronic acid [cytosol]
